MNXR164284: reaction in the MetaNetX namespace

Reaction: a [cyanocobalamin reductase CblC] + a [cobalamin trafficking protein CblD] + cob(II)alamin-[corrinoid adenosyltranferase] = a [corrinoid adenosyltransferase] + cob(II)alamin-[CblC-CblD complex]
Not balanced or not checked.
Compounds:
- a [cyanocobalamin reductase CblC] (MNXM1089711; metacycM:CblC), H4*, charge 0, SMILES [H][*]([H])([H])[H]
- a [cobalamin trafficking protein CblD] (MNXM1089712; metacycM:CblD), H4*, charge 0, SMILES [H][*]([H])([H])[H]
- cob(II)alamin-[corrinoid adenosyltranferase] (MNXM743829; metacycM:CPD-20904), C62H88CoN13O14P*, charge 0, SMILES [*].CC1=C(C)C=C2C(=C1)N=CN2[C@H]1O[C@H](CO)[C@@H](OP(=O)([O-])O[C@H](C)CNC(=O)CC[C@@]2(C)C3=C(C)C4=[N+]5C(=CC6=[N+]7C(=C(C)C8=[N+]9[C@@](C)([C@@H]([C@@H]2CC(N)=O)N3[Co-2]579)[C@@](C)(CC(N)=O)[C@@H]8CCC(N)=O)[C@@](C)(CC(N)=O)[C@@H]6CCC(N)=O)C(C)(C)[C@@H]4CCC(N)=O)[C@H]1O
- a [corrinoid adenosyltransferase] (MNXM1089719; metacycM:Corrinoid-Adenosyltransferases), H4*, charge 0, SMILES [H][*]([H])([H])[H]
- cob(II)alamin-[CblC-CblD complex] (MNXM743834; metacycM:CPD-20918), C62H88CoN13O14P*2, charge 0, SMILES [*].[*].CC1=C(C)C=C2C(=C1)N=CN2[C@H]1O[C@H](CO)[C@@H](OP(=O)([O-])O[C@H](C)CNC(=O)CC[C@@]2(C)C3=C(C)C4=[N+]5C(=CC6=[N+]7C(=C(C)C8=[N+]9[C@@](C)([C@@H]([C@@H]2CC(N)=O)N3[Co-2]579)[C@@](C)(CC(N)=O)[C@@H]8CCC(N)=O)[C@@](C)(CC(N)=O)[C@@H]6CCC(N)=O)C(C)(C)[C@@H]4CCC(N)=O)[C@H]1O

The same reaction in each source database:
- MetaCyc RXN-19349: cob(II)alamin-[CblC-CblD complex] + a [corrinoid adenosyltransferase] => cob(II)alamin-[corrinoid adenosyltranferase] + a [cyanocobalamin reductase CblC] + a [cobalamin trafficking protein CblD]
